Complex: Cyclin K-Cdk13 complex
Organism: Mus musculus
Complex Portal accession: CPX-366
Also called: Cdk13/CycK complex
Assembly: Heterodimer

Cyclin-dependent protein kinase complex which appears to regulate expression of genes associated with growth signaling pathways. Phosphorylates the C-terminal domain (CTD) of RNA polymerase II (Polr2a). Preferentially phosphorylates Ser-2 and Ser-5 in CTD repeats with a preference for Ser-7 pre-phosphorylations at a C-terminal position.

Properties: CDKs have a two-lobed structure. The amino-terminal lobe contains beta-sheets, the carboxy-terminal lobe is rich in alpha-helices, and the active site is sandwiched in-between. In the cyclin-free, monomeric form the CDK catalytic cleft is closed by a region known as the T-loop, preventing enzymatic activity. Cyclin binding leads to a conformational change, enabling activation of catalytic activity. Buried molecular surface area = 2,002 A^2.The orientation of the cyclin with respect to the kinase differs by about 21 degrees compared to the cell cycle associated Cyclin-Cdk complexes.

Gene Ontology: cyclin-dependent protein serine/threonine kinase activity (GO:0004693); cyclin K-CDK13 complex (GO:0002945); RNA polymerase II carboxy-terminal domain kinase activity (GO:0008353); positive regulation of transcription elongation from RNA polymerase II promoter (GO:0032968); regulation of signal transduction (GO:0009966)

Components:
- Ccnk (Cyclin-K, UniProt O88874), 1 copy
- Cdk13 (Cyclin-dependent kinase 13, UniProt Q69ZA1), 1 copy

EC: 2.7.11.22, 2.7.11.23
Rhea reactions: RHEA:46608, RHEA:10216, RHEA:17989
Evidence: biological system reconstruction evidence based on orthology evidence used in manual assertion (ECO:0005544)